# Tropomyosin kinase

Organism: Mus musculus
Source: Phospho.ELM

Substrates and sites (1):
- Tpm1 (tropomyosin 1, alpha): S283 ELDHALNDMTSI; PMID 278975
